# PMCA1-alpha-1-syntrophin-NOS-1 complex

Organism: Mus musculus
Source: CORUM
Cell line: cardiac muscle cells
Purification: coimmunoprecipitation
Reference: PMID 16735509

Subunits (3):
- Atp2b1 (ATPase, Ca++ transporting, plasma membrane 1): Plasma membrane calcium-transporting ATPase 1 
- Nos1 (nitric oxide synthase 1, neuronal): Nitric oxide synthase, brain
- Snta1 (syntrophin, acidic 1): Alpha-1-syntrophin

Synonyms: Atp2b1-Snta1-Nos1 complex
Functions: regulation of nitric-oxide synthase activity
